D-galactopyranose 1-phosphate (Homo sapiens): relations recorded in Recon X
These relations were computed from reaction records, so a cited paper may support only one of the underlying steps.

D-galactopyranose 1-phosphate is produced from D-galactopyranose [PMID 8908517].
D-galactopyranose 1-phosphate is used to produce UDP-D-galactose(2-) [PMID 10993714]; alpha-D-glucose 1-phosphate(2-) [PMID 10993714].
D-galactopyranose 1-phosphate reacts with UDP-D-glucose(2-) [PMID 10993714].